SRRT: innate immunity interactions
Curated in InnateDB. Organism: Homo sapiens.

- APP interacts with SRRT (physical association). protein array, PMID 21832049
- BMI1 interacts with SRRT (physical association). coimmunoprecipitation, epithelial cell, prostate gland, PMID 24457600; affinity chromatography technology, PMID 24457600